3'-keto-alpha,alpha-trehalose (cpd35788) in ModelSEED biochemistry

formula C12H20O11, charge 0, mass 340.283; SMILES O=C1[C@@H](O)[C@@H](O[C@H]2O[C@H](CO)[C@@H](O)[C@H](O)[C@H]2O)O[C@H](CO)[C@H]1O; InChIKey RWDAEQLSLJPBCR-RMHOUTLUSA-N

Synonyms: 3'-dehydro-alpha,alpha-trehalose; 3-ketotrehalose; 3-oxotrehalose; alpha-D-ribo-hexopyranosyl-3-ulose alpha-D-glucopyranoside

MetaCyc CPD-19569

Formed in:
- TRHL + Acceptor <=> Donor-H2 + 3'-keto-alpha,alpha-trehalose (rxn59039)
- TRHL + 2 Cytochromes-C-Oxidized <=> 2 H+ + 2 Cytochromes-C-Reduced + 3'-keto-alpha,alpha-trehalose (rxn59086)
Consumed in:
- H2O + 3'-keto-alpha,alpha-trehalose => D-Glucose + 3-dehydro-alpha-D-glucose (rxn59657)